An enzyme

Name of this enzyme: Deleted entry
EC 2.4.1.59
Class: Transferases > Glycosyltransferases > Hexosyltransferases

[Comment]
  Deleted entry: UDP-glucuronate-estradiol glucuronosyltransferase. Now included with EC 2.4.1.17, glucuronosyltransferase

[History]
  EC 2.4.1.59 created 1972, deleted 1984
